# CDK7 (cyclin-dependent kinase 7 L homeolog)

Organism: Xenopus laevis
Source: Phospho.ELM

Substrates and sites (1):
- cdk2.S (cyclin-dependent kinase 2 S homeolog): T160 RAFGVPVRTFTHEVVTLWYRA; PMID 8393783
